A pathway in Brassica napus.

Steps of the pathway:
- (A02, A10, C09) leads to (C09, Cn, A03)
- (C09, Cn, A03) inhibits (A05, C05)
- (A05, C04) -- C05
- (A05, C04, C05) inhibits (C09, Cn, A03)
- (A05, C04, C05) leads to (A02, C02, A09, C09, A06, C07)
- (A02, C02, A09, C09, A06, C07) inhibits (C02, A10, An, Cn)
- (C02, A10, An, Cn) leads to (A09, C05)
- (A09, C05) leads to BnaFT
- (C04a, A04, A05, C04b, C02, A10, An, Cn, A02, A09, C09, A06, C07) inhibits BnaCDF1
- (C04a, A04, A05, C04b) leads to (A10, C09)
- (A10, C09) -- (C03, A06, A08, C07)
- (A10, C09) leads to (A02, C02b, C02a, C04, A07, C06)
- (A10, C09) leads to (C01a, A01, C01b, A03, C07)
- (A02, C02b, C02a, C04, A07, C06) leads to (A03, A04, A05, C04a, C04b, Cn)
- (A03, A04, A05, C04a, C04b, Cn) inhibits (A02, A03a, A03b, A10, C02, C03a, C09a, C09b, C03b)
- (A03, A04, A05, C04a, C04b, Cn) leads to (C01a, A01, C01b, A03, C07)
- (A03, A04, A05, C04a, C04b, Cn) inhibits (An, A10, Cn, C02)
- (A03, A04, A05, C04a, C04b, Cn) leads to BnaLFY
- (A02, A03a, A03b, A10, C02, C03a, C09a, C09b, C03b) inhibits BnaFT
- (A02, A03a, A03b, A10, C02, C03a, C09a, C09b, C03b) inhibits (A03, A04, A05, C04a, C04b, Cn)
- (C01a, A01, C01b, A03, C07) -- (A04, A09, C04, C08)
- (C01a, A01, C01b, A03, C07) inhibits (A04 (BnaA04g19840D), C03, C04, A05, Cn)
- (C01a, A01, C01b, A03, C07) leads to (A03, A04, A05, C04a, C04b, Cn)
- (A04, A09, C04, C08) -- (A02, A03a, A03b, A10, C02, C03a, C09a, C09b, C03b)
- (A04, A09, C04, C08) -- (A09, C05)
- (A04, A09, C04, C08) inhibits (A02, C02b, C02a, C04, A07, C06)
- (A04, A09, C04, C08) inhibits (A03, A04, A05, C04a, C04b, Cn)
- (A04, A09, C04, C08) inhibits (An, A10, Cn, C02)
- (An, A10, Cn, C02) -- (A01, C01, An, C07, A08, C03)
- (An, A10, Cn, C02) inhibits (A02, C02, A07a, A07b, C06a, C06b)
- (An, A10, Cn, C02) inhibits (A06, Cna, Cnb, Cnc)
- (A02, C02, A07a, A07b, C06a, C06b) inhibits (A04, A09, C04, C08)
- (A02, C02, A07a, A07b, C06a, C06b) inhibits (An, A10, Cn, C02)
- (A02, C02, A07a, A07b, C06a, C06b) leads to (A06, Cna, Cnb, Cnc)
- (A02, C02, A07a, A07b, C06a, C06b) leads to Bolting
- (A06, Cna, Cnb, Cnc) inhibits (An, A10, Cn, C02)
- (A06, Cna, Cnb, Cnc) leads to (A02, C02, A07a, A07b, C06a, C06b)
- (A06, Cna, Cnb, Cnc) leads to Bolting
- (A04 (BnaA04g19840D), C03, C04, A05, Cn) leads to (A02, C02, A07a, A07b, C06a, C06b)
- (A04 (BnaA04g19840D), C03, C04, A05, Cn) leads to (A03, A09, C07, An, C02, Cna, Cnb)
- (A03, A09, C07, An, C02, Cna, Cnb) leads to (A02, C02, A07a, A07b, C06a, C06b)
- (A02, C07) inhibits (C09, Cn, A03)
- (A02, C07) inhibits (A02, C02, A09, C09, A06, C07)
- (A02, C07) inhibits (Cn, Ana, A06, Anb)
- (A02, C07) -- (A09, C05)
- (A01, A03, A05, C03, C01, C05) inhibits (A02, A03a, A03b, A10, C02, C03a, C09a, C09b, C03b)
- (A01, A08, A10, C08a, C01, C08b) inhibits (A02, A03a, A03b, A10, C02, C03a, C09a, C09b, C03b)
- (A05, C03, C05) -- (C01, A04, C03a, C04, C03b, C08, A03)
- (C02a, C02b) -- (A04, A09, C04, C08)
- (A02, C02, A03, C03) -- (A02, A03a, A03b, A10, C02, C03a, C09a, C09b, C03b)
- (A02, C02, A03, C03) leads to (A01a, C01a, A01b, C01b, A03, C07, A08, Cn)
- (A01a, C01a, A01b, C01b, A03, C07, A08, Cn) leads to (C01a, A01, C01b, A03, C07)
- (C02b, Ana, Anb, A04 (BnaA04g09490D), A07, C06, C04) inhibits (A10, C09)
- (A05, C06) -- (A03, A10, C03, C09)
- (A05, C06) -- (A02, A03a, A03b, A10, C02, C03a, C09a, C09b, C03b)
- (A03, A10, C03, C09) leads to (A02, A03a, A03b, A10, C02, C03a, C09a, C09b, C03b)
- (A03, A10, C03, C09) -- (A03, A04, A05, C04a, C04b, Cn)
- BnaGI; BnaFKF1 (A09, C05, A07) inhibits (A04 (BnaA04g09490D), A07, C06, C04)
- A07 -- (A09, C05)
- A07 leads to (A10, C09)
- (A04 (BnaA04g24340D), C04a, A05, C04b) inhibits (A03, A04, A05, C04a, C04b, Cn)
- (A04 (BnaA04g24340D), C04a, A05, C04b) inhibits (A03, A09, C07, An, C02, Cna, Cnb)
- (A03, C03, A10, C09, An) -- (A04, A09, C04, C08)
- (A03, C03, A10, C09, An) inhibits (A02, C02b, C02a, C04, A07, C06)
- (A03, C03, A10, C09, An) inhibits (A03, A04, A05, C04a, C04b, Cn)
- (A07 (BnaA07g17550D), C04, C06, A04a, A04b, A05) inhibits (A03, A09, C07, An, C02, Cna, Cnb)

Also drawn, without a connecting line: (Cn, Ana, A06, Anb, A04 (BnaA04g09490D), A07, C06, C04, An); Cn; C09; A02; A06; A09; A10; A03; C02; C07; A01 (BnaA01g12700D); C01; A01; Cna; Cnb; A04; A05; An; C04a; C04b; C03; C05; A08; C03b; C08a; C08b; C03a; C04; C08; A03a; A03b; C02b; C02a; C09a; C09b; C06; A01a; A01b; C01a; C01b; A04 (BnaA04g24340D); A07; A04 (BnaA04g19840D); A04a; A04b; A07 (BnaA07g17550D); A07a; A07b; C06a; C06b; Cnc

Gene products (6): BnaA01g12700D, BnaA04g19840D, BnaA04g24340D, BnaA07g17550D, Cn, BnaA04g09490D

This is the pathway: Flowering time pathway
Organism: Brassica napus. WikiPathways WP4339.
Classified as: signaling pathway

This pathway shows the molecular pathway underlying flowering in rapeseed (Brassica napus).

Diagram labels: BnaTOC1; BnaPRR5; BnaPRR3; To be integrated:; BnaLHY; BnaCCA1; BnaAP2; BnaPhyE; BnaPRR9; BnaPRR7; BnaVRN1; BnaZTL; BnaVRN2; BnaPhyB; BnaFRI; BnaPIF4; BnaFLM; BnaFLC; BnaVIN3; BnaCDF2; BnaCDF3; BnaPhyC; BnaSVP; BnaAGL19; BnaSPL9; BnaBBX19; BnaCO; BnaAGL24; BnaSPL3; BnaSOC1; BnaFD; BnTFL1; BnaTFL2; BnaSPL15; BnaAP1; within FTi QTL; expressed paralog within FTi QTL; BnaFUL; interactive regulation; Flowering
Literature for components:
- A02: PMID 22955939
- A03: PMID 26428711
- A03: PMID 27047517
- C07: PMID 26419915
- A04: PMID 27047517
- C08: PMID 27047517
- A03: PMID 26419915, 21862478
- A06: PMID 26419915
- A03: PMID 18073439
- A09: PMID 26419915
- A07 (BnaA07g17550D): PMID 27047517
- C08: PMID 26419915
- A03: PMID 26419915
- A01: PMID 27047517
- A10: PMID 27047517
- A02: PMID 19414564
- A04 (BnaA04g09490D): PMID 19414564
References:
- Guo Y et al. (2014) Mutations in single FT- and TFL1-paralogs of rapeseed (Brassica napus L.) and their impact on flowering time and yield components. Front Plant Sci. PMID 24987398
- Wang J et al. (2009) The evolution of Brassica napus FLOWERING LOCUS T paralogues in the context of inverted chromosomal duplication blocks. BMC Evol Biol. PMID 19939256
- Zou X et al. (2012) Comparative analysis of FLC homologues in Brassicaceae provides insight into their role in the evolution of oilseed rape. PLoS One. PMID 23029223
- Wang N et al. (2011) Flowering time variation in oilseed rape (Brassica napus L.) is associated with allelic variation in the FRIGIDA homologue BnaA.FRI.a. J Exp Bot. PMID 21862478
- Nelson MN et al. (2014) Quantitative trait loci for thermal time to flowering and photoperiod responsiveness discovered in summer annual-type Brassica napus L. PLoS One. PMID 25061822
- Raman H et al. (2013) Genetic and physical mapping of flowering time loci in canola (Brassica napus L.). Theor Appl Genet. PMID 22955939
- Raman H et al. (2016) Genome-wide association analyses reveal complex genetic architecture underlying natural variation for flowering time in canola. Plant Cell Environ. PMID 26428711
- Wang N et al. (2016) Association Mapping of Flowering Time QTLs and Insight into Their Contributions to Rapeseed Growth Habits. Front Plant Sci. PMID 27047517
- Schiessl S et al. (2015) Diverse regulatory factors associate with flowering time and yield responses in winter-type Brassica napus. BMC Genomics. PMID 26419915
- Long Y et al. (2007) Flowering time quantitative trait Loci analysis of oilseed brassica in multiple environments and genomewide alignment with Arabidopsis. Genetics. PMID 18073439
- Shi J et al. (2009) Unraveling the complex trait of crop yield with quantitative trait loci mapping in Brassica napus. Genetics. PMID 19414564